Receptor: Fzd5
Organism: Mus musculus
Protein name: Frizzled-5

Ligands in cell-cell communication lists:
- Wnt5a (Protein Wnt-5a): listed by Baccin 2020, Cain 2020, CellChatDB v2, CellTalkDB, ConnectomeDB2025, LIANA mouse consensus, NicheNet v1, OmniPath ligrecextra, Skelly 2018, Yuzwa 2016; ncWNT signalling; secreted signaling; KEGG: mmu04310; predicted; stimulation; Cytokine; secreted ligand; curators' verdict: correct; PMID 25845934, 11092808, 25605717, 35295855, 37014927, 9054360, 23331499
- Wnt7a (Protein Wnt-7a): listed by Baccin 2020, Cain 2020, CellTalkDB, ConnectomeDB2025, NicheNet v1, OmniPath ligrecextra, Skelly 2018, Yuzwa 2016; inferred from the human pair; stimulation; Cytokine; secreted ligand; curators' verdict: not expressed; PMID 20530549, 12857724, 18567805, 18230341, 28733458, 23331499
- Wnt2 (Protein Wnt-2): listed by Baccin 2020, Cain 2020, CellTalkDB, ConnectomeDB2025, NicheNet v1, OmniPath ligrecextra, Skelly 2018; inferred from the human pair; predicted; stimulation; Cytokine; secreted ligand; curators' verdict: correct; PMID 21771809, 11092808, 24032637, 18302287
- Wnt3a (Protein Wnt-3a): listed by Baccin 2020, Cain 2020, CellTalkDB, ConnectomeDB2025, NicheNet v1, OmniPath ligrecextra, Skelly 2018; predicted; stimulation; secreted ligand; curators' verdict: not expressed; PMID 25605717, 22753465, 28733458, 37014927, 24032637, 17117926
- Cthrc1 (Collagen triple helix repeat-containing protein 1): listed by Cain 2020, CellTalkDB, ConnectomeDB2025, LIANA mouse consensus, OmniPath ligrecextra, Skelly 2018; inferred from the human pair; PMID 18606138
- Wnt1 (Proto-oncogene Wnt-1): listed by Cain 2020, CellTalkDB, ConnectomeDB2025, NicheNet v1, OmniPath ligrecextra, Skelly 2018; inferred from the human pair; predicted; stimulation; PMID 28289266, 28733458, 32196115
- Wnt3 (Proto-oncogene Wnt-3): listed by Cain 2020, CellTalkDB, ConnectomeDB2025, NicheNet v1, OmniPath ligrecextra, Skelly 2018; inferred from the human pair; predicted; stimulation; PMID 20227380, 28733458, 32196115
- Wnt11 (Protein Wnt-11): listed by CellChatDB v2, ConnectomeDB2025, LIANA mouse consensus, OmniPath ligrecextra; ncWNT signalling; secreted signaling; KEGG: mmu04310; stimulation; PMID 34564708
- Sfrp2 (Secreted frizzled-related protein 2): listed by CellTalkDB, ConnectomeDB2025, LIANA mouse consensus; PMID 28840375
- Wnt10b (Protein Wnt-10b): listed by CellTalkDB, ConnectomeDB2025, NicheNet v1; inferred from the human pair; predicted; PMID 11092808
- Wnt5b (Protein Wnt-5b): listed by CellChatDB v2, ConnectomeDB2025, OmniPath ligrecextra; ncWNT signalling; secreted signaling; KEGG: mmu04310; stimulation; PMID 25605717
- Wnt4 (Protein Wnt-4): listed by CellTalkDB, ConnectomeDB2025; PMID 24269653, 25605717
- Wnt8a (Protein Wnt-8a): listed by CellTalkDB, ConnectomeDB2025; inferred from the human pair; PMID 28733458
- Wnt9b (Protein Wnt-9b): listed by CellTalkDB, ConnectomeDB2025; PMID 22833126, 28733458, 30978219
- Dsc2 (Desmocollin-2): listed by NicheNet v1; predicted
- Dsg2 (Desmoglein-2): listed by NicheNet v1; predicted
- Efnb1 (Ephrin-B1): listed by NicheNet v1; predicted
- Efnb2 (Ephrin-B2): listed by NicheNet v1; predicted
- Jag2 (Protein jagged-2): listed by NicheNet v1; predicted
- Pcdh7: listed by NicheNet v1; predicted
- Ror1 (Inactive tyrosine-protein kinase transmembrane receptor ROR1): listed by OmniPath ligrecextra; stimulation
- Ror2 (Tyrosine-protein kinase transmembrane receptor ROR2): listed by OmniPath ligrecextra; stimulation; PMID 12839624
- Ryk (Inactive tyrosine-protein kinase RYK): listed by OmniPath ligrecextra; stimulation
- Wnt10a (Protein Wnt-10a): listed by ConnectomeDB2025; inferred from the human pair; PMID 28733458
- Wnt2b (Protein Wnt-2b): listed by ConnectomeDB2025; inferred from the human pair; PMID 21856951
- Wnt7b (Protein Wnt-7b): listed by ConnectomeDB2025; inferred from the human pair; PMID 27869803, 28733458
- Wnt8b (Protein Wnt-8b): listed by ConnectomeDB2025; inferred from the human pair; PMID 28733458
- Wnt9a (Protein Wnt-9a): listed by ConnectomeDB2025; inferred from the human pair; PMID 28733458